the igf-1 receptor and longevity
Signed pathway graph from BioCarta. Organism: Homo sapiens.

ROS activates or gives rise to (+) FOXO3A
ROS promotes (+) degradation (process); superoxide release (process)
ROS suppresses (-) cell survival (process)
FOXO3A promotes (+) cell survival (process)
GTP activates or gives rise to (+) HRAS; GDP
HRAS activates or gives rise to (+) HRAS; GDP
IGF-1/IGF-1/IGF-1R-alpha/IGF-1R-alpha/IGF-1R-beta/IGF-1R-beta is a complex of IGF1, IGF-1R-alpha/IGF-1R-alpha/IGF-1R-beta/IGF-1R-beta/IRS-1
IGF-1/IGF-1/IGF-1R-alpha/IGF-1R-alpha/IGF-1R-beta/IGF-1R-beta activates or gives rise to (+) SHC/GRB2/SOS-1
SHC/GRB2/SOS-1 activates or gives rise to (+) GDP
SHC/GRB2/SOS-1 promotes (+) superoxide release (process)
IRS1 is released or formed from IGF1, IGF-1R-alpha/IGF-1R-alpha/IGF-1R-beta/IGF-1R-beta/IRS-1
IRS1 activates or gives rise to (+) PI3K
PI3K activates or gives rise to (+) PIP3
PIP2 activates or gives rise to (+) PIP3
PIP3 activates or gives rise to (+) PDPK1
PDPK1 activates or gives rise to (+) AKT1
AKT1 activates or gives rise to (+) SOD/catalase
SOD/catalase promotes (+) degradation (process); cell survival (process)

Genes (7): AKT1, FOXO3, GRB2, HRAS, IGF1, IRS1, PDPK1